Pathway: malonyl-CoA biosynthesis
Organism: Piper cenocladum (Ant piper)

Class: Lipid metabolism

Sub-pathway: malonyl-CoA from acetyl-CoA
Step 1 of 1: Acetyl-coenzyme A carboxylase carboxyl transferase subunit beta, chloroplastic, gene accD, UniProt Q06GQ1, EC 2.1.3.15
  N(6)-carboxybiotinyl-L-lysyl-[protein] + acetyl-CoA = N(6)-biotinyl-L-lysyl-[protein] + malonyl-CoA [RHEA:54728]
  Cofactors: Zn(2+)
  Location: Plastid, chloroplast stroma
  Function: Component of the acetyl coenzyme A carboxylase (ACC) complex. Biotin carboxylase (BC) catalyzes the carboxylation of biotin on its carrier protein (BCCP) and then the CO(2) group is transferred by the transcarboxylase to acetyl-CoA to form malonyl-CoA.
  Evidence for the pathway: by sequence model
